Fscn3 (MGI:MGI:1890386)
GO-CAM causal activity model. Organism: Mus musculus.

Annotated activities:
- Fscn3 has actin binding [sequence alignment: PMID 11925108]
- Fscn3 acts causally upstream of or within spermatid development [author statement supported by traceable reference: PMID 11925108]
Other statements:
- Fscn3 (located in cytoplasm (part of spermatid)) [direct assay: PMID 11925108]